Equation: 2 reduced [2Fe-2S]-[putidaredoxin] + NAD(+) + H(+) = 2 oxidized [2Fe-2S]-[putidaredoxin] + NADH
Left side:
- 2 x reduced [2Fe-2S]-[putidaredoxin]: GENERIC:14158; reactive part [2Fe-2S](1+) (CHEBI:33738)
- NAD(+) [NAD(1−)]: CHEBI:57540; formula C21H26N7O14P2, charge -1; SMILES NC(=O)c1ccc[n+]([C@@H]2O[C@H](COP(=O)([O-])OP(=O)([O-])OC[C@H]3O[C@@H](n4cnc5c(N)ncnc54)[C@H](O)[C@@H]3O)[C@@H](O)[C@H]2O)c1
- H(+) [hydron]: CHEBI:15378; formula H, charge 1; SMILES [H+]
Right side:
- 2 x oxidized [2Fe-2S]-[putidaredoxin]: GENERIC:14157; reactive part [2Fe-2S](2+) (CHEBI:33737)
- NADH [NADH(2−)]: CHEBI:57945; formula C21H27N7O14P2, charge -2; SMILES NC(=O)C1=CN([C@@H]2O[C@H](COP(=O)([O-])OP(=O)([O-])OC[C@H]3O[C@@H](n4cnc5c(N)ncnc54)[C@H](O)[C@@H]3O)[C@@H](O)[C@H]2O)C=CC1
Reaction SMILES (left to right): S1[Fe]S[Fe+]1.S1[Fe]S[Fe+]1.NC(=O)C1=CC=C[N+]([C@@H]2O[C@H](COP(=O)([O-])OP(=O)([O-])OC[C@H]3O[C@@H](N4C=NC5=C4N=CN=C5N)[C@H](O)[C@@H]3O)[C@@H](O)[C@H]2O)=C1.[H+]>>S1[Fe+]S[Fe+]1.S1[Fe+]S[Fe+]1.NC(=O)C1=CN([C@@H]2O[C@H](COP(=O)([O-])OP(=O)([O-])OC[C@H]3O[C@@H](N4C=NC5=C4N=CN=C5N)[C@H](O)[C@@H]3O)[C@@H](O)[C@H]2O)C=CC1
Status: approved, chemically balanced.

Enzymes curated in Swiss-Prot (1 proteins, 1 organisms):
- Pseudomonas putida (Arthrobacter siderocapsulatus): camA (P16640; experimental; PMID:12011076)

Literature: PMID:2613690, PMID:12011076, PMID:6401738, PMID:14529624, PMID:15103126, PMID:15095867, PMID:2180940

Enzyme classification: EC 1.18.1.5, putidaredoxin--NAD(+) reductase
Cross-references: KEGG R10048; MetaCyc RXN-13138
Rhea entry RHEA:33063.
